Target: bromodomain containing 2
Class: enzyme
Family: Bromodomain kinase (BRDK) family
Genes: human BRD2; mouse Brd2; rat Brd2

Ligands:
- apabetalone (antagonist; pIC50 7.1; human; PMID 24391744)
- ARV-771 (inhibitor, inhibition; pKd 8.3; human; PMID 27274052)
- BIC1 (inhibitor, inhibition; pKd 4.6; human; PMID 21513886)
- ET bromodomain inhibitor (inhibitor, inhibition; pKd 4.8-5.1; human; The higher affinity interaction is with the BRD2-BD1 domain, the lower affinity with the BRD2-BD2 domain; PMID 25323695)
- GSK852 (inhibitor, inhibition; pKd 8.6; human; PMID 34260229)
- GSK852 (inhibitor, inhibition; pKd 5.0; human; PMID 34260229)
- GW841819X (inhibitor, inhibition; pIC50 7.5; human; PMID 21568322)
- I-BET151 (inhibitor, inhibition; pIC50 6.3; human; PMID 21964340)
- LY 294002 (inhibitor, inhibition; pKd 5.8; human; PMID 24533473)
- ME bromodomain inhibitor (inhibitor, inhibition; pKd 5.8-6.5; human; The higher affinity interaction is with the BRD2-BD2 domain, the lower affinity with the BRD2-BD1 domain; PMID 25323695)
- SIM1 (inhibitor, binding; pKd 10.5; human; PMID 34675414)
- WNY0824 (inhibitor, inhibition; pIC50 6.4; human; PMID 32088495)
- XD14 (inhibitor, inhibition; pKd 6.8; human; PMID 24272870)
- compound 36 [PMID: 24000170] (inhibitor, inhibition; pIC50 6.0; human; PMID 24000170)
- compound 38 [PMID: 24000170] (inhibitor, inhibition; pIC50 6.3; human; PMID 24000170)
- compound 4d [PMID: 21851057] (inhibitor, inhibition; pIC50 5.8; human; PMID 21851057)
- molibresib (inhibitor, inhibition; pIC50 7.5; human; PMID 21568322)